Adenosylhomocysteinase (SAH1, YER043C, UniProt P39954); also called AdoHcyase, S-adenosyl-L-homocysteine hydrolase

Organism: Saccharomyces cerevisiae S288C
EC: 3.13.2.1
Location: Cytoplasmic
General function: Involved in adenosylhomocysteinase activity
Specific function: Adenosylhomocysteine is a competitive inhibitor of S- adenosyl-L-methionine-dependent methyl transferase reactions; therefore adenosylhomocysteinase may play a key role in the control of methylations via regulation of the intracellular concentration of adenosylhomocysteine

Pathways:
Methionine metabolism and salvage (PW002384); Selenocompound metabolism (PW002472); Cysteine and methionine metabolism (ec00270); Selenocompound metabolism (ec00450)

Reactions:
S-Adenosylhomocysteine + water => Adenosine + Homocysteine
S-Adenosylhomocysteine + water => Adenosine + L-Homocysteine

Metabolites:
Adenosine; S-Adenosylhomocysteine; Homocysteine; L-Homocysteine; water

Gene Ontology:
Function: catalytic activity; hydrolase activity; hydrolase activity, acting on ether bonds; trialkylsulfonium hydrolase activity; adenosylhomocysteinase activity
Process: metabolic process; cellular metabolic process; one-carbon metabolic process

References:
PMID 9169868, PMID 17322287, PMID 17330950, PMID 17287358, PMID 18407956